# Tay-Sachs Disease (SMP0000390, PW000215)

Organism: Homo sapiens
Category: Metabolite Pathway / Disease

## Reactions
1. D-Fructose + Adenosine triphosphate => Fructose 6-phosphate + Adenosine diphosphate; enzyme: Hexokinase-1 (HK1); EC 2.7.1.1; in Mitochondrial Outer Membrane
2. L-Glutamine + Fructose 6-phosphate => Glucosamine 6-phosphate + L-Glutamic acid; enzyme: Glutamine--fructose-6-phosphate aminotransferase (GFPT1); EC 2.6.1.16; in Cytoplasm
3. Glucosamine 6-phosphate + Water => Ammonia + Fructose 6-phosphate; enzyme: Glucosamine-6-phosphate isomerase 1 (GNPDA1); EC 3.5.99.6; in Cytoplasm
4. Glucosamine 6-phosphate + Acetyl-CoA => N-Acetyl-D-Glucosamine 6-Phosphate + Coenzyme A; enzyme: Glucosamine 6-phosphate N-acetyltransferase (GNPNAT1); EC 2.3.1.4; in Cytoplasm
5. N-Acetyl-D-Glucosamine 6-Phosphate <=> N-Acetyl-glucosamine 1-phosphate; enzyme: Phosphoacetylglucosamine mutase (PGM3); EC 5.4.2.3; in Cytoplasm
6. Uridine triphosphate + N-Acetyl-glucosamine 1-phosphate => Uridine diphosphate-N-acetylglucosamine + Pyrophosphate; enzyme: UDP-N-acetylhexosamine pyrophosphorylase (UAP1); in Cytoplasm
7. Uridine diphosphate-N-acetylglucosamine + Water => N-Acetylmannosamine + Uridine 5'-diphosphate; enzyme: Bifunctional UDP-N-acetyl glucosamine 2-epimerase / N-acetylmannosamine kinase (GNE); in Cytoplasm
8. N-Acetylmannosamine + Adenosine triphosphate => N-Acetyl-D-mannosamine 6-phosphate + Adenosine diphosphate; enzyme: Bifunctional UDP-N-acetyl glucosamine 2-epimerase / N-acetylmannosamine kinase (GNE); in Cytoplasm
9. N-Acetyl-D-mannosamine 6-phosphate + Water + Phosphoenolpyruvic acid <=> N-Acetylneuraminate 9-phosphate + Phosphate; enzyme: Sialic acid synthase (NANS); in Cytoplasm
10. N-Acetylneuraminate 9-phosphate + Water => N-Acetylneuraminic acid + Phosphate; enzyme: N-acylneuraminate-9-phosphatase (NANP); EC 3.1.3.29; in Cytoplasm
11. Transport: N-Acetylneuraminic acid [Cytosol] => N-Acetylneuraminic acid [Lysosome]; transporter: Sialin (SLC17A5)
12. N-Acetylneuraminic acid + Cytidine triphosphate <=> Pyrophosphate + Cytidine monophosphate N-acetylneuraminic acid; enzyme: N-acylneuraminate cytidylyltransferase (CMAS); EC 2.7.7.43; in Nucleus
13. N-Acetylneuraminic acid => Pyruvic acid + N-Acetylmannosamine; enzyme: N-acetylneuraminate lyase (NPL); EC 4.1.3.3; in Cytoplasm
14. N-Acetylmannosamine + Water + Phosphoenolpyruvic acid => N-Acetylneuraminic acid + Phosphate; enzyme: Sialic acid synthase (NANS); in Cytoplasm
15. N-Acetyl-D-Glucosamine 6-Phosphate + Water => Glucosamine 6-phosphate + Acetic acid; enzyme: Putative N-acetylglucosamine-6-phosphate deacetylase (AMDHD2); EC 3.5.1.25; in Cytoplasm
16. Glucosamine + Adenosine triphosphate => Glucosamine 6-phosphate + Adenosine diphosphate; enzyme: Hexokinase-1 (HK1); EC 2.7.1.1; in Mitochondrial Outer Membrane
17. Chitin => N-Acetyl-D-glucosamine; enzyme: Chitotriosidase-1 (CHIT1); EC 3.2.1.14; in Lysosome
18. Transport: N-Acetyl-D-glucosamine [Cytoplasm] => N-Acetyl-D-glucosamine [Lysosome]
19. N-Acetyl-D-glucosamine <=> N-Acetylmannosamine; enzyme: N-acylglucosamine 2-epimerase (RENBP); EC 5.1.3.8; in Cytoplasm
20. N-Acetyl-D-glucosamine + Adenosine triphosphate <=> N-Acetyl-D-Glucosamine 6-Phosphate + Adenosine diphosphate; enzyme: N-acetyl-D-glucosamine kinase (NAGK); EC 2.7.1.59; in Cytoplasm
21. Chitin => Chitobiose; enzyme: Chitotriosidase-1 (CHIT1); EC 3.2.1.14; in Lysosome
22. Water + Chitobiose => 2 N-Acetyl-D-glucosamine; enzyme: Beta-hexosaminidase subunit alpha (HEXA); EC 3.2.1.52; in Lysosome

## Proteins
N-acylneuraminate cytidylyltransferase (CMAS, Q8NFW8); N-acylglucosamine 2-epimerase (RENBP, P51606); Hexokinase-1 (HK1, P19367); Sialic acid synthase (NANS, Q9NR45); Glucosamine-6-phosphate isomerase 1 (GNPDA1, P46926); Bifunctional UDP-N-acetylglucosamine 2-epimerase/N-acetylmannosamine kinase (GNE, Q9Y223); Glutamine--fructose-6-phosphate aminotransferase [isomerizing] 1 (GFPT1, Q06210); Chitotriosidase-1 (CHIT1, Q13231); N-acetyl-D-glucosamine kinase (NAGK, Q9UJ70); Phosphoacetylglucosamine mutase (PGM3, O95394); UDP-N-acetylhexosamine pyrophosphorylase (UAP1, Q16222); Sialin (SLC17A5, Q9NRA2); Beta-hexosaminidase subunit alpha (HEXA, P06865); N-acetylneuraminate lyase (NPL, Q9BXD5); N-acylneuraminate-9-phosphatase (NANP, Q8TBE9); Putative N-acetylglucosamine-6-phosphate deacetylase (AMDHD2, Q9Y303); Glucosamine 6-phosphate N-acetyltransferase (GNPNAT1, Q96EK6)

## Metabolites
Acetic acid; Acetyl-CoA; Adenosine diphosphate; Adenosine triphosphate; Ammonia; Chitin; Chitobiose; Coenzyme A; Cytidine monophosphate N-acetylneuraminic acid; Cytidine triphosphate; D-Fructose; Fructose 6-phosphate; Glucosamine; Glucosamine 6-phosphate; L-Glutamic acid; L-Glutamine; N-Acetyl-D-Glucosamine 6-Phosphate; N-Acetyl-D-glucosamine; N-Acetyl-D-mannosamine 6-phosphate; N-Acetyl-glucosamine 1-phosphate; N-Acetylmannosamine; N-Acetylneuraminate 9-phosphate; N-Acetylneuraminic acid; Phosphate; Phosphoenolpyruvic acid; Pyrophosphate; Pyruvic acid; Uridine 5'-diphosphate; Uridine diphosphate-N-acetylglucosamine; Uridine triphosphate; Water

## Description
Tay-Sachs Disease (TSD; GM2-Gangliosidosis, type I; B-Variant GM2-Gangliosidosis; Hexosaminidase A Deficiency; HEXA Deficiency; Tay-Sachs Disease Variant B1), is an autosomal recessive lysosomal storage disease. TSD is caused by a mutation in the alpha subunit of the hexosaminidase A gene (HEXA), which codes for the enzyme hexosaminidase A. HEXA degrades GM2 gangliosides and other molecules with terminal N-acetyl hexosamines in the brain and other tissues. A defect in this enzyme causes accumulation of oligosaccharides in urine. The most lethal variant of this disease is the classical infantile Tay-Sachs disease, in which children exhibit developmental retardation, dementia and blindness, finally ending in death by the second or third years. Tay-Sachs disease also has debilitating juvenile and adult forms. The majority of cases of TSD are found among (but not limited to) the Ashkenazi Jews and French Canadians in Eastern Quebec. Symptoms include ataxia, visual impairment and loss, cherry-red spot on retinal macula, dystosis multiplex, mental retardation, myoclonus, encephalopathy and psychosis.

## References
PMID 601075, PMID 1834320, PMID 16748597, PMID 7592832, PMID 14702039, PMID 16710414, PMID 1833974, PMID 2933746